MNXR113950: narbomycin,reduced ferredoxin:oxygen oxidoreductase (neopikromycin-forming)

Reaction: neopikromycin + 2 an oxidized ferredoxin [iron-sulfur] cluster + H2O = 2 a reduced ferredoxin [iron-sulfur] cluster + 2 H(+) + O2 + narbomycin
Mass and charge balanced.
EC numbers: 1.14.15.33 (pikromycin synthase)

The same reaction in each source database:
- KEGG R10626 (narbomycin,reduced ferredoxin:oxygen oxidoreductase (neopikromycin-forming)): Narbomycin + 2 Reduced ferredoxin + 2 H+ + Oxygen <=> Neopikromycin + 2 Oxidized ferredoxin + H2O
- MetaCyc RXN-15107: narbomycin + dioxygen + 2 a reduced ferredoxin [iron-sulfur] cluster + 2 H+ => neopikromycin + 2 an oxidized ferredoxin [iron-sulfur] cluster + H2O
